Text mining of the figure suggests these Mus musculus genes: pma, Hgf, Ssh1

Caption: Treatment with PMA/HGF in macrophages stimulates PKCδ phosphorylation (activation) which, in turn, induces activation of SSH1 and causes cofilin dephosphorylation essential for actin rearrangement. This dynamic peripheral actin reorganization leads to membrane ruffle formation and macropinocytosis.
Paper: PKCδ stimulates macropinocytosis via activation of SSH1-cofilin pathway. Bhupesh Singla, et al. Cell Signal. 2019 Jan;53:111-121. PMC6289628, Figure 7
Pathway figure: Schematic model of signaling events occurring during PMA/HGF-induced macropinocytosis in macrophages
